# Lactase-phlorizin hydrolase (gene LCT, UniProt P09848, HMDBP00365, locus 2q21); also called Lactase, Lactase-glycosylceramidase, Phlorizin hydrolase

Organism: Homo sapiens
Type: enzyme
EC: 3.2.1.108, 3.2.1.62
Location: Single-pass type I membrane protein; Apical cell membrane
General function: Involved in hydrolase activity, hydrolyzing O-glycosyl compounds
Specific function: LPH splits lactose in the small intestine.
Domains: Glyco_hydro_1 (PF00232)

## Reactions
Glycosyl-N-acylsphingosine + Water = N-acylsphingosine + a sugar (experimental data)
reaction R01678 (experimental data)
reaction R06114 (experimental data)

## Pathways
Carbohydrate digestion and absorption (map04973); Galactose Metabolism (SMP00043); Galactose metabolism (map00052); Galactosemia (SMP00182); Lactose Degradation (SMP00457); Lactose Intolerance (SMP00458); Pyruvaldehyde Degradation (SMP00459)

## Associated metabolites
alpha-D-Glucose; Alpha-Lactose; D-Glucose; Glycerol; D-Galactose; 3'-Ketolactose; 3-Keto-b-D-galactose; Phosphate; Water; Galactan; Ganglioside GM1 (18:1/12:0); Ganglioside GM1 (18:1/9Z-18:1); Ganglioside GM1 (18:1/16:0); Ganglioside GM1 (18:1/18:0); Ganglioside GM1 (18:1/20:0); Ganglioside GM1 (18:1/22:0); Ganglioside GM1 (d18:1/24:1(15Z)); Ganglioside GM1 (d18:1/26:1(17Z))); Ganglioside GM1 (d18:1/26:0); Ganglioside GM1 (d18:1/24:0); Ganglioside GM1 (d18:1/25:0); LacCer(d18:1/12:0); LacCer(d18:1/24:1(15Z)); LacCer(d18:1/26:1(17Z)); LacCer(d18:1/26:0); LacCer(d18:1/25:0); Ganglioside GA2 (d18:1/12:0); Ganglioside GA2 (d18:1/9Z-18:1); Ganglioside GA2 (d18:1/16:0); Ganglioside GA2 (d18:1/18:0); Ganglioside GA2 (d18:1/20:0); Ganglioside GA2 (d18:1/22:0); Ganglioside GA2 (d18:1/24:1(15Z)); Ganglioside GA2 (d18:1/26:1(17Z)); Ganglioside GA2 (d18:1/26:0); Ganglioside GA2 (d18:1/24:0); Ganglioside GA2 (d18:1/25:0); Ganglioside GA1 (d18:1/12:0); Ganglioside GA1 (d18:1/9Z-18:1); Ganglioside GA1 (d18:1/16:0); Ganglioside GA1 (d18:1/18:0); Ganglioside GA1 (d18:1/20:0); Ganglioside GA1 (d18:1/22:0); Ganglioside GA1 (d18:1/24:1(15Z)); Ganglioside GA1 (d18:1/26:1(17Z)); Ganglioside GA1 (d18:1/26:0); Ganglioside GA1 (d18:1/24:0); Ganglioside GA1 (d18:1/25:0); Ganglioside GM2 (d18:1/12:0); Ganglioside GM2 (d18:1/9Z-18:1); Ganglioside GM2 (d18:1/16:0); Ganglioside GM2 (d18:1/18:0); Ganglioside GM2 (d18:1/22:0); Ganglioside GM2 (d18:1/24:1(15Z)); Ganglioside GM2 (d18:1/26:1(17Z)); Ganglioside GM2 (d18:1/26:0); Ganglioside GM2 (d18:1/24:0); Ganglioside GM2 (d18:1/25:0); Cer(d18:1/12:0); Cer(d18:1/18:1(9Z)); Cer(d18:1/16:0); Cer(d18:1/18:0); Cer(d18:1/20:0); Cer(d18:1/22:0); Cer(d18:1/24:1(15Z)); Cer(d18:1/26:0); Cer(d18:1/24:0); Cer(d18:1/25:0); GlcCer(d18:1/12:0); GlcCer(d18:1/9Z-18:1); GlcCer(d18:1/16:0); GlcCer(d18:1/18:0); GlcCer(d18:1/20:0); GlcCer(d18:1/22:0); GlcCer(d18:1/24:1(15Z)); GlcCer(d18:1/26:1(17Z)); GlcCer(d18:1/26:0); GlcCer(d18:1/25:0); LacCer(d18:1/16:0); Lactose 6-phosphate; Galactosylglycerol; Ascorbic acid (PMID 10592235); D-Mannose (PMID 10592235); beta-Lactose; beta-D-Galactose

## Gene Ontology
Biological process: small molecule metabolic process; response to drug; response to ethanol; response to nutrient; response to starvation; response to sucrose stimulus; response to hypoxia; carbohydrate metabolic process; polysaccharide digestion; response to estrogen stimulus; response to lead ion; response to nickel cation
Cellular component: integral to plasma membrane; apical plasma membrane; brush border
Function: ion binding; cation binding; binding; catalytic activity; hydrolase activity; hydrolase activity, acting on glycosyl bonds; hydrolase activity, hydrolyzing o-glycosyl compounds
Molecular function: transferase activity; cation binding; glycosylceramidase activity; lactase activity
Process: metabolic process; primary metabolic process; carbohydrate metabolic process

## References
PMID 15815621, PMID 17053785, PMID 2460343, PMID 1902057, PMID 11788828, PMID 16400612